Agrochemicals
Bos taurus, Comparative Toxicogenomics Database, MeSH D016573

Interactions in context:
- [Glyphosate co-treated with Agrochemicals] results in increased expression of OXT mRNA (PMID 29705296)
- [Glyphosate co-treated with Agrochemicals] results in increased secretion of OXT protein (PMID 29705296)

Effects on cell and tissue processes:
- [Glyphosate co-treated with Agrochemicals] results in increased negative regulation of progesterone secretion, in Corpus Luteum, Cells, Cultured (PMID 29705296)
- [Glyphosate co-treated with Agrochemicals] results in increased negative regulation of prostaglandin secretion, in Endometrium, Cells, Cultured (PMID 29705296)
- [[Glyphosate co-treated with Agrochemicals] results in increased negative regulation of prostaglandin secretion] which results in increased secretion of 13,14-dihydroxy-15-ketoprostaglandin F2alpha, in Endometrium, Cells, Cultured (PMID 29705296)
- [[Glyphosate co-treated with Agrochemicals] results in increased negative regulation of prostaglandin secretion] which results in increased secretion of Dinoprostone, in Endometrium, Cells, Cultured (PMID 29705296)
